Curated chemical-gene interactions, Comparative Toxicogenomics Database
Organism: Rattus norvegicus

The compound results in decreased activity of protein:
- Ache (PMID 11248143)
- Bche (PMID 14751452)

The compound results in increased expression of protein:
- Scn11a (PMID 24732443)

Interactions in context:
- asoxime chloride affects the reaction [the compound results in decreased activity of ACHE protein] (PMID 30176331)
- asoxime chloride promotes the reaction [the compound inhibits the reaction [Soman results in decreased activity of ACHE protein]] (PMID 30682440)
- [the compound co-treated with DEET] results in decreased activity of ACHE protein (PMID 11248143)
- [the compound co-treated with DEET] results in increased activity of ACHE protein (PMID 14751452)
- [the compound co-treated with Permethrin co-treated with DEET] results in decreased activity of ACHE protein (PMID 11248143, 14751452)
- [the compound co-treated with Permethrin co-treated with DEET] results in increased activity of ACHE protein (PMID 14751452)
- [the compound co-treated with Permethrin] results in decreased activity of ACHE protein (PMID 11248143)
- [the compound co-treated with Permethrin] results in increased activity of ACHE protein (PMID 14751452)
- the compound inhibits the reaction [Soman results in decreased activity of ACHE protein] (PMID 30682440)
- [the compound co-treated with DEET co-treated with Permethrin] results in increased expression of ALS2 mRNA (PMID 28659758)
- [the compound co-treated with DEET co-treated with Permethrin] results in increased expression of APC mRNA (PMID 28659758)
- [the compound co-treated with DEET co-treated with Permethrin] results in increased expression of APOE mRNA (PMID 28659758)
- [the compound co-treated with DEET co-treated with Permethrin] results in increased expression of ATP5F1A mRNA (PMID 28659758)
- [the compound co-treated with DEET co-treated with Permethrin] results in increased expression of ATP5F1B mRNA (PMID 28659758)
- [the compound co-treated with DEET co-treated with Permethrin] results in increased expression of ATP6AP1 mRNA (PMID 28659758)
- [the compound co-treated with DEET co-treated with Permethrin] results in increased expression of ATP6V0A2 mRNA (PMID 28659758)
- [the compound co-treated with DEET co-treated with Permethrin] results in increased expression of BAX protein (PMID 12587291)
- [the compound co-treated with DEET] results in increased activity of BCHE protein (PMID 14751452)
- [the compound co-treated with Permethrin] results in increased activity of BCHE protein (PMID 14751452)
- [the compound co-treated with DEET co-treated with Permethrin] results in increased expression of BCL6 mRNA (PMID 28659758)
- [the compound co-treated with DEET co-treated with Permethrin] results in increased expression of CAT mRNA (PMID 28659758)
- [the compound co-treated with DEET co-treated with Permethrin] results in increased expression of and results in increased secretion of CCL3 protein (PMID 28659758)
- [the compound co-treated with DEET co-treated with Permethrin] results in increased expression of CCS mRNA (PMID 28659758)
- [the compound co-treated with Permethrin co-treated with DEET] results in increased activity of CHAT protein (PMID 11248143)
- [the compound co-treated with Permethrin co-treated with DEET] promotes the reaction [AFDX 384 binds to CHRM2 protein] (PMID 14751452)
- [the compound co-treated with Permethrin] promotes the reaction [AFDX 384 binds to CHRM2 protein] (PMID 14751452)
- the compound promotes the reaction [AFDX 384 binds to CHRM2 protein] (PMID 11248143, 14751452)
- [the compound co-treated with DEET co-treated with Permethrin] results in increased expression of COX5B mRNA (PMID 28659758)
- [the compound co-treated with DEET co-treated with Permethrin] results in increased expression of COX6A1 mRNA (PMID 28659758)
- [the compound co-treated with DEET co-treated with Permethrin] results in increased expression of COX7A2L mRNA (PMID 28659758)
- [the compound co-treated with DEET co-treated with Permethrin] results in increased expression of CSF2 mRNA (PMID 28659758)
- [the compound co-treated with DEET co-treated with Permethrin] results in increased expression of CTSB mRNA (PMID 28659758)
- [the compound co-treated with DEET co-treated with Permethrin] results in increased expression of and results in increased secretion of CXCL10 protein (PMID 28659758)
- [the compound co-treated with DEET co-treated with Permethrin] results in increased expression of CYC1 mRNA (PMID 28659758)
- [the compound co-treated with DEET co-treated with Permethrin] results in increased expression of CYGB mRNA (PMID 28659758)
- [the compound co-treated with DEET co-treated with Permethrin] results in increased expression of DHCR24 mRNA (PMID 28659758)
- [the compound co-treated with DEET co-treated with Permethrin] results in increased expression of DNM2 mRNA (PMID 28659758)
- [the compound co-treated with DEET co-treated with Permethrin] results in increased expression of DUOX2 mRNA (PMID 28659758)
- [the compound co-treated with DEET co-treated with Permethrin] results in increased expression of ERCC6 mRNA (PMID 28659758)
- [the compound co-treated with DEET co-treated with Permethrin] results in increased expression of and results in increased secretion of FGF2 protein (PMID 28659758)
- [the compound co-treated with DEET co-treated with Permethrin] results in increased expression of FMO2 mRNA (PMID 28659758)
- [the compound co-treated with DEET co-treated with Permethrin] results in increased expression of GCLC mRNA (PMID 28659758)
- [the compound co-treated with DEET co-treated with Permethrin] results in increased expression of GLYR1 mRNA (PMID 28659758)
- [the compound co-treated with DEET co-treated with Permethrin] results in increased expression of GPX3 mRNA (PMID 28659758)
- [the compound co-treated with DEET co-treated with Permethrin] results in increased expression of GPX4 mRNA (PMID 28659758)
- [the compound co-treated with DEET co-treated with Permethrin] results in increased expression of GPX6 mRNA (PMID 28659758)
- [the compound co-treated with DEET co-treated with Permethrin] results in increased expression of GPX7 mRNA (PMID 28659758)
- [the compound co-treated with DEET co-treated with Permethrin] results in increased expression of GSR mRNA (PMID 28659758)
- [the compound co-treated with DEET co-treated with Permethrin] results in increased expression of GSTK1 mRNA (PMID 28659758)
- [the compound co-treated with DEET co-treated with Permethrin] results in increased expression of GSTP1 mRNA (PMID 28659758)
- [the compound co-treated with DEET co-treated with Permethrin] results in increased expression of HMOX1 mRNA (PMID 28659758)
- [the compound co-treated with DEET co-treated with Permethrin] results in increased expression of ICE2 mRNA (PMID 28659758)
- [the compound co-treated with DEET co-treated with Permethrin] results in increased expression of IDH1 mRNA (PMID 28659758)
- [the compound co-treated with DEET co-treated with Permethrin] results in increased expression of IFT172 mRNA (PMID 28659758)
- [the compound co-treated with DEET co-treated with Permethrin] results in decreased expression of IL10 mRNA (PMID 28659758)
- [the compound co-treated with DEET co-treated with Permethrin] results in increased expression of and results in increased secretion of IL15 protein (PMID 28659758)
- [the compound co-treated with DEET co-treated with Permethrin] results in increased expression of and results in increased secretion of IL1A protein (PMID 28659758)
- [the compound co-treated with DEET co-treated with Permethrin] results in increased expression of IL1A mRNA (PMID 28659758)
- [the compound co-treated with DEET co-treated with Permethrin] results in increased expression of and results in increased secretion of IL1B protein (PMID 28659758)
- [the compound co-treated with DEET co-treated with Permethrin] results in decreased expression of IL4 mRNA (PMID 28659758)
- [the compound co-treated with DEET co-treated with Permethrin] results in increased expression of and results in increased secretion of IL5 protein (PMID 28659758)
- [the compound co-treated with DEET co-treated with Permethrin] results in increased expression of and results in increased secretion of IL6 protein (PMID 28659758)
- [the compound co-treated with DEET co-treated with Permethrin] results in increased expression of IL6 mRNA (PMID 28659758)
- [the compound co-treated with DEET co-treated with Permethrin] results in increased expression of LHPP mRNA (PMID 28659758)
- [the compound co-treated with DEET co-treated with Permethrin] results in increased expression of MAPK1 mRNA (PMID 28659758)
- [the compound co-treated with DEET co-treated with Permethrin] results in increased expression of MAPK3 mRNA (PMID 28659758)
- [the compound co-treated with DEET co-treated with Permethrin] results in increased expression of MPO mRNA (PMID 28659758)
- [the compound co-treated with DEET co-treated with Permethrin] results in increased expression of NDUFA11 mRNA (PMID 28659758)
- [the compound co-treated with DEET co-treated with Permethrin] results in increased expression of NDUFA8 mRNA (PMID 28659758)
- [the compound co-treated with DEET co-treated with Permethrin] results in increased expression of NDUFA9 mRNA (PMID 28659758)
- [the compound co-treated with DEET co-treated with Permethrin] results in increased expression of NDUFB3 mRNA (PMID 28659758)
- [the compound co-treated with DEET co-treated with Permethrin] results in increased expression of NDUFB5 mRNA (PMID 28659758)
- [the compound co-treated with DEET co-treated with Permethrin] results in increased expression of NDUFS6 mRNA (PMID 28659758)
- [the compound co-treated with DEET co-treated with Permethrin] results in increased expression of NDUFS7 mRNA (PMID 28659758)
- [the compound co-treated with DEET co-treated with Permethrin] results in increased expression of NDUFS8 mRNA (PMID 28659758)
- [the compound co-treated with DEET co-treated with Permethrin] results in increased expression of NDUFV1 mRNA (PMID 28659758)
- [the compound co-treated with DEET co-treated with Permethrin] results in increased expression of and affects the localization of NFE2L2 protein (PMID 28659758)
- [the compound co-treated with DEET co-treated with Permethrin] results in increased expression of NFKB1 mRNA (PMID 28659758)
- [the compound co-treated with DEET co-treated with Permethrin] results in increased expression of NGF mRNA (PMID 28659758)
- [the compound co-treated with DEET co-treated with Permethrin] results in increased expression of NQO1 mRNA (PMID 28659758)
- [the compound co-treated with DEET co-treated with Permethrin] results in increased expression of NUDT1 mRNA (PMID 28659758)
- [the compound co-treated with DEET co-treated with Permethrin] results in increased expression of PARK7 mRNA (PMID 28659758)
- [the compound co-treated with DEET co-treated with Permethrin] results in increased expression of PPA1 mRNA (PMID 28659758)
- [the compound co-treated with DEET co-treated with Permethrin] results in increased expression of PRDX1 mRNA (PMID 28659758)
- [the compound co-treated with DEET co-treated with Permethrin] results in increased expression of PRDX2 mRNA (PMID 28659758)
- [the compound co-treated with DEET co-treated with Permethrin] results in increased expression of PRDX5 mRNA (PMID 28659758)
- [the compound co-treated with DEET co-treated with Permethrin] results in increased expression of PRDX6 mRNA (PMID 28659758)
- [the compound co-treated with DEET co-treated with Permethrin] results in increased expression of PRKACA mRNA (PMID 28659758)
- [the compound co-treated with DEET co-treated with Permethrin] results in increased expression of PRNP mRNA (PMID 28659758)
- [the compound co-treated with DEET co-treated with Permethrin] results in increased expression of PSMB5 mRNA (PMID 28659758)
- [the compound co-treated with DEET co-treated with Permethrin] results in increased expression of PTGS1 mRNA (PMID 28659758)
- [the compound co-treated with DEET co-treated with Permethrin] results in increased expression of SCD1 mRNA (PMID 28659758)
- [the compound co-treated with DEET co-treated with Permethrin co-treated with Chlorpyrifos] results in increased activity of SCN11A protein (PMID 29803855)
- [the compound co-treated with DEET co-treated with Permethrin] results in increased expression of SDHB mRNA (PMID 28659758)
- [the compound co-treated with DEET co-treated with Permethrin] results in increased expression of SELENOP mRNA (PMID 28659758)
- [the compound co-treated with DEET co-treated with Permethrin] results in increased expression of SLC25A10 mRNA (PMID 28659758)
- [the compound co-treated with DEET co-treated with Permethrin] results in increased expression of SLC25A20 mRNA (PMID 28659758)
- [the compound co-treated with DEET co-treated with Permethrin] results in increased expression of SLC38A1 mRNA (PMID 28659758)
- [the compound co-treated with DEET co-treated with Permethrin] results in increased expression of SOD2 mRNA (PMID 28659758)
- [the compound co-treated with DEET co-treated with Permethrin] results in increased expression of SOD3 mRNA (PMID 28659758)
- [the compound co-treated with DEET co-treated with Permethrin] results in increased expression of SQSTM1 mRNA (PMID 28659758)
- [the compound co-treated with DEET co-treated with Permethrin] results in increased expression of SRXN1 mRNA (PMID 28659758)
- [the compound co-treated with DEET co-treated with Permethrin] results in increased expression of SURF1 mRNA (PMID 28659758)
- [the compound co-treated with DEET co-treated with Permethrin] results in increased expression of and results in increased secretion of TNF protein (PMID 28659758)
- [the compound co-treated with DEET co-treated with Permethrin] results in increased expression of TP53 protein (PMID 12587291)
- [the compound co-treated with DEET co-treated with Permethrin] results in increased expression of TXNRD1 mRNA (PMID 28659758)
- [the compound co-treated with DEET co-treated with Permethrin] results in increased expression of TXNRD2 mRNA (PMID 28659758)
- [the compound co-treated with DEET co-treated with Permethrin] results in increased expression of UCP1 mRNA (PMID 28659758)
- [the compound co-treated with DEET co-treated with Permethrin] results in increased expression of UCP2 mRNA (PMID 28659758)
- [the compound co-treated with DEET co-treated with Permethrin] results in increased expression of UQCRB mRNA (PMID 28659758)
- [the compound co-treated with DEET co-treated with Permethrin] results in increased expression of UQCRC1 mRNA (PMID 28659758)

Effects on cell and tissue processes:
- Atropine inhibits the reaction [the compound results in increased apoptotic process], in Neocortex (PMID 11022862)
- Atropine inhibits the reaction [the compound results in increased apoptotic process], in Corpus Striatum (PMID 11022862)
- Atropine inhibits the reaction [the compound results in increased apoptotic process], in Hippocampus (PMID 11022862)
- the compound results in increased apoptotic process, in Neocortex (PMID 11022862)
- the compound results in increased apoptotic process, in Corpus Striatum (PMID 11022862)
- the compound results in increased apoptotic process, in Hippocampus (PMID 11022862)
- the compound results in increased apoptotic process, in Neocortex, Cells, Cultured (PMID 11022862)
- [the compound co-treated with Permethrin co-treated with Chlorpyrifos] results in increased behavioral response to pain, in Body Regions (PMID 26409647)
- [the compound co-treated with DEET co-treated with Permethrin] results in increased lipid oxidation, in Serum (PMID 28659758)
- [[the compound co-treated with DEET co-treated with Permethrin] results in increased lipid oxidation] which results in increased abundance of Malondialdehyde, in Serum (PMID 28659758)
- ezogabine affects the reaction [[the compound co-treated with DEET co-treated with Permethrin co-treated with Chlorpyrifos] results in decreased locomotion involved in locomotory behavior] (PMID 29803855)
- [the compound co-treated with DEET co-treated with Permethrin co-treated with Chlorpyrifos] results in decreased locomotion involved in locomotory behavior (PMID 29803855)
- the compound inhibits the reaction [Soman results in increased negative regulation of neuromuscular synaptic transmission], in Diaphragm, Neuromuscular Junction (PMID 30682440)
- the compound results in increased negative regulation of neuromuscular synaptic transmission, in Diaphragm, Neuromuscular Junction (PMID 30682440)
- the compound affects neuronal action potential, in Ganglia, Spinal, Neurons (PMID 24732443)
- [the compound co-treated with Permethrin co-treated with Chlorpyrifos] results in increased positive regulation of membrane hyperpolarization, in Ganglia, Spinal, Nociceptors (PMID 26409647)
- [the compound co-treated with Permethrin co-treated with Chlorpyrifos] promotes the reaction [oxotremorine M results in increased positive regulation of neuronal action potential], in Ganglia, Spinal, Nociceptors (PMID 26409647)
- [the compound co-treated with Permethrin co-treated with Chlorpyrifos] promotes the reaction [[oxotremorine M results in increased positive regulation of neuronal action potential] which results in increased spike train], in Ganglia, Spinal, Nociceptors (PMID 26409647)
- [the compound co-treated with DEET co-treated with Permethrin] results in increased positive regulation of protein import into nucleus, in Hippocampus (PMID 28659758)
- [[the compound co-treated with DEET co-treated with Permethrin] results in increased positive regulation of protein import into nucleus] which affects the localization of NFE2L2 protein, in Hippocampus (PMID 28659758)
- [the compound co-treated with Permethrin co-treated with Chlorpyrifos] affects regulation of delayed rectifier potassium channel activity, in Ganglia, Spinal, Nociceptors (PMID 26409647)
- [[the compound co-treated with Permethrin co-treated with Chlorpyrifos] affects regulation of delayed rectifier potassium channel activity] which affects response to electrical stimulus, in Ganglia, Spinal, Nociceptors (PMID 26409647)
- [Memantine co-treated with the compound] results in decreased response to toxic substance, in Body Regions (PMID 30682440)
- [[Memantine co-treated with the compound] results in decreased response to toxic substance] which results in decreased susceptibility to Soman, in Body Regions (PMID 30682440)
- the compound results in decreased response to toxic substance, in Body Regions (PMID 30682440)
- [the compound results in decreased response to toxic substance] which results in decreased susceptibility to Soman, in Body Regions (PMID 30682440)
- [Memantine co-treated with the compound] results in increased response to xenobiotic stimulus, in Body Regions (PMID 30682440)
- [[Memantine co-treated with the compound] results in increased response to xenobiotic stimulus] results in increased susceptibility to [Atropine co-treated with asoxime chloride], in Body Regions (PMID 30682440)
- [[Memantine co-treated with the compound] results in increased response to xenobiotic stimulus] which results in increased susceptibility to asoxime chloride, in Body Regions (PMID 30682440)
- [[Memantine co-treated with the compound] results in increased response to xenobiotic stimulus] which results in increased susceptibility to Atropine, in Body Regions (PMID 30682440)
- [Physostigmine co-treated with the compound] results in increased response to xenobiotic stimulus, in Body Regions (PMID 30682440)
- [[Physostigmine co-treated with the compound] results in increased response to xenobiotic stimulus] which results in increased susceptibility to asoxime chloride, in Body Regions (PMID 30682440)
- [[Physostigmine co-treated with the compound] results in increased response to xenobiotic stimulus] which results in increased susceptibility to Atropine, in Body Regions (PMID 30682440)
- the compound affects response to xenobiotic stimulus, in Body Regions (PMID 30682440)
- [the compound affects response to xenobiotic stimulus] affects the susceptibility to [Atropine co-treated with asoxime chloride], in Body Regions (PMID 30682440)
- [the compound affects response to xenobiotic stimulus] which results in increased susceptibility to Atropine, in Body Regions (PMID 30682440)

Compound: Pyridostigmine Bromide (MeSH D011729)
